Reaction: Pelargonidin 3-O-(6-O-malonyl-beta-D-glucoside) + Malonyl-CoA <=> Pelargonidin 3-O-3'',6''-O-dimalonylglucoside + CoA
KEGG reaction R07884

[Equation]
Pelargonidin 3-O-(6-O-malonyl-beta-D-glucoside) + Malonyl-CoA <=> Pelargonidin 3-O-3'',6''-O-dimalonylglucoside + CoA

[Compounds]
  CoA (C00010, C21H36N7O16P3S)
  Malonyl-CoA (C00083, C24H38N7O19P3S)
  Pelargonidin 3-O-(6-O-malonyl-beta-D-glucoside) (C12642, C24H23O13)
  Pelargonidin 3-O-3'',6''-O-dimalonylglucoside (C16288, C27H25O16)

[Substrate-product pairs]
  CoA / Malonyl-CoA (RC00004)
  Pelargonidin 3-O-(6-O-malonyl-beta-D-glucoside) / Pelargonidin 3-O-3'',6''-O-dimalonylglucoside (RC00055)

[Pathways]
  Anthocyanin biosynthesis (map00942)

[Enzymes]
  (EC 2.3.1.-)

[Orthologs]
  anthocyanidin 3-O-glucoside-3'',6''-O-dimalonyltransferase (3MaT2, K12932)

[Comment]
  malonyl-CoA:anthocyanidin 3-O-glucoside-3'',6''-O-dimalonyltransferase
